Organism: Homo sapiens

Regulation collected from pathway and interaction resources:
1. DLG3 (MAGUK scaffold protein DLG3) acts on [this gene product] [DOMINO, HPRD, IntAct, PDZBase, SPIKE; PMID 10542258, 10595517]
2. CREB1 (Cyclic AMP-responsive element-binding protein 1) induces transcription of [this gene product] [ExTRI, NTNU.Curated, SIGNOR; PMID 21715638]
3. SP1 (Transcription factor Sp1) induces transcription of [this gene product] [ExTRI, NTNU.Curated, TRRUST, DoRothEA confidence D; PMID 11369448]
4. Small molecules without a cited paper, each acts on [this gene product]: 2723601 [CancerDrugsDB]

Intercellular roles and location: intracellular

Target: GDA
Identifier: Q9Y2T3
Protein name: Guanine deaminase